Relations of Homo sapiens KRT26 in Comparative Toxicogenomics Database, through Pathway Commons
Pathway Commons computed the links between genes from records about chemicals. Many just mean that two genes share a chemical or a treatment in the cited papers.

KRT26 is affected by 4,4'-sulfonyldiphenol [PMID 31601247]; CGP 52608 [PMID 28238834]; benzo[a]pyrene [PMID 27901495]; fulvestrant [PMID 31601247]; sodium arsenite [PMID 29301061].
KRT26 is in a complex with RORA.